MNXR110325: (2R,3S)-catechin:NADP+ 4-oxidoreductase

Reaction: H(+) + (2R,3S,4S)-leucocyanidin + NADPH = NADP(+) + (2R,3S)-catechin + H2O
Mass and charge balanced.
EC numbers: 1.17.1.3 (leucoanthocyanidin reductase)

The same reaction in each source database:
- KEGG R06532 ((2R,3S)-catechin:NADP+ 4-oxidoreductase): Leucocyanidin + NADPH + H+ <=> (+)-Catechin + NADP+ + H2O
- MetaCyc RXN-1484: (+)-catechin + NADP+ + H2O <= (2R,3S,4S)-leucocyanidin + NADPH + H+
- Rhea 10616: (2R,3S)-catechin + NADP(+) + H2O = (2R,3S,4S)-leucocyanidin + NADPH + H(+)
- ModelSEED rxn04387 ((2R,3S)-catechin:NADP+ 4-oxidoreductase; R06532; leucoanthocyanidin reductase; leucocyanidin reductase): NADPH + H+ + Resivit = H2O + NADP + Cianidanol
